Organism: Saccharomyces cerevisiae (strain ATCC 204508 / S288c) (Baker's yeast)

Member: Galactokinase, gene GAL1 (YBR020W), UniProt P04385, EC 2.7.1.6
  alpha-D-galactose + ATP => alpha-D-galactose 1-phosphate + ADP + H(+) [RHEA:13553] PMID:12106903, PMID:13495476, PMID:14144
  Function: Galactokinase is a key enzyme in the galactose metabolism where it catalyzes the conversion of alpha-D-galactose to galactose 1-phosphate (PubMed:12106903, PubMed:13495476, PubMed:14144). Can also induce the transcription of the yeast GAL genes in response to the organism being challenged with galactose as the sole source of carbon (PubMed:1317007, PubMed:2656659). Its striking amino acid sequence similarity to GAL3 might explain its GAL3-like induction activity (PubMed:1317007, PubMed:2656659).
  Evidence for the pathway: experimental (PMID:12106903, PMID:13495476, PMID:14144)
Member: Bifunctional protein GAL10, gene GAL10 (YBR019C), UniProt P04397, EC 5.1.3.2, 5.1.3.3
  UDP-alpha-D-glucose = UDP-alpha-D-galactose [RHEA:22168]
  alpha-D-glucose = beta-D-glucose [RHEA:10264]
  Cofactors: NAD(+)
  Function: Mutarotase converts alpha-aldose to the beta-anomer. It is active on D-glucose, L-arabinose, D-xylose, D-galactose, maltose and lactose (By similarity).
Member: Galactose-1-phosphate uridylyltransferase, gene GAL7 (YBR018C), UniProt P08431, EC 2.7.7.12
  alpha-D-galactose 1-phosphate + UDP-alpha-D-glucose = alpha-D-glucose 1-phosphate + UDP-alpha-D-galactose [RHEA:13989]
  Cofactors: Zn(2+)

Pathway: galactose metabolism (carbohydrate metabolism) in Saccharomyces cerevisiae (strain ATCC 204508 / S288c) (Baker's yeast).
